Organism: Homo sapiens

Regulation collected from pathway and interaction resources:
RET (Proto-oncogene tyrosine-protein kinase receptor Ret) activates [this gene product] [BioGRID, HPRD, PhosphoPoint, SIGNOR, SignaLink3; PMID 15286081, 11470823, 23331499]
INSR (Insulin receptor) activates [this gene product] [HPRD, PhosphoPoint, SignaLink3; PMID 12730241, 23331499]
EGFR (Epidermal growth factor receptor) acts on [this gene product] [DOMINO, PhosphoPoint, SPIKE; PMID 16273093]
IGF1R (Insulin-like growth factor 1 receptor) acts on [this gene product] [HPRD, PhosphoPoint; PMID 12730241]
NTRK2 (BDNF/NT-3 growth factors receptor) acts on [this gene product] [HPRD, PhosphoPoint; PMID 16647839]
NTRK3 (NT-3 growth factor receptor) acts on [this gene product] [HPRD, PhosphoPoint; PMID 16647839]
FOXP3 (Forkhead box protein P3) regulates transcription of [this gene product] [HTRIdb; PMID 20554955]
Small molecules without a cited paper, each acts on [this gene product]: 126941, 2723601, 30323, 31703, 5743, 5865, 5978, 6253 [CancerDrugsDB]
Binding partners, no direction known: BNIP3L [HPRD, SPIKE; PMID 16189514]; CCDC85B [HPRD, SPIKE; PMID 16189514]

Intercellular roles and location: intracellular
NetPath pathways: Brain-derived neurotrophic factor (BDNF)
SignaLink pathways: Receptor tyrosine kinase

Target: DOK5
Identifier: Q9P104
Protein name: Docking protein 5